Text mining of the figure suggests these Homo sapiens genes: CTNNB1, RHO, APC, LEF1, TCF7, LRP5, ROR2

Caption: Schematic of β-catenin dependent and independent Wnt signaling pathways. Wnt signaling transduction occurs via β-catenin dependent or β-catenin independent signaling pathways. In β-catenin dependent signaling, extracellular Wnt ligands bind to the LRP5-Frizzled (Frz) complex to activate intracellular disheveled (DSH). This subsequently inhibits the intracellular complex comprised of axin, glycogen synthase kinase 3 (GSK3), and adenomatosis polyposis coli (APC) protein. This inhibits the cytosolic degradation of β-catenin, which accumulates and is free to enter the nucleus to heterodimerize with lymphoid enhancer-binding factor/T cell factor (LEF/TCF1) and mediate effects of gene transcription. Under the β-catenin independent signaling pathway, a similar transmembrane complex forms between Wnt, Frz, DSH, and Ror2 and activates secondary messengers.
Paper: Review of Signaling Pathways Governing MSC Osteogenic and Adipogenic Differentiation. Aaron W. James. Scientifica (Cairo). 2013;2013:684736. PMC3874981, Figure 3
Pathway figure: Beta-catenin dependent and independent Wnt signaling pathways
